Organism: Homo sapiens

Regulation collected from pathway and interaction resources:
1. Binding partners, no direction known: [this gene product] [HINT, HPRD; PMID 18364358, 2226462]

Intercellular roles and location: intracellular

Target: MIOX
Identifier: Q9UGB7
Protein name: Inositol oxygenase